Automatic matches of the figure's words to Homo sapiens gene names (unchecked): MEF2C, TRADD, TNF, MAX, TRAF2, TRAF6, MYD88, NLK, JUND, GRB2, TLR2, TLR4, RAC1, BCR, SYK, CCND1, CD19, BAD, MDM2

Caption: Modulating the PI3K-Akt signaling pathway and MAPK signaling pathway of ginseng against ALI/ARDS. Targets of ginseng-ALI/ARDS are colored in red, and other protein targets in the pathway are colored in green.
Paper: Elucidation of the Mechanism of Action of Ginseng Against Acute Lung Injury/Acute Respiratory Distress Syndrome by a Network Pharmacology-Based Strategy. Qi Ding, et al. Front Pharmacol. 2020;11:611794. PMC7970560, F11
Pathway figure: Modulating the PI3K-Akt signaling pathway and MAPK signaling pathway of ginseng against ALI/ARDS
